E2F1/DP1*/PCAF (DP1*__pho:E2F1__pho_Lys_ace:PCAF)
Signalling relations curated in SPIKE. Organism: Homo sapiens.
Generated from Curie s728. Matched to complex s716 DP1*:E2F1_Lys_ace:PCAF

- Complex with members: E2F1, KAT2B, TFDP1
- Upstream: CycA-Cdk2 activates (+) E2F1/DP1*/PCAF, acting on E2F1. Phosphorylation of E2F1 leads to the end of transcription stimulation.PMID: 15840440Phosphorylation of DP-1 induce the diminution of the binding of E2F to the DNA (leading to the end of its activation).PMID: 15133492PMID: 9556498PMID: 15123636Phosphorylation of both DP-1 and E2F1PMID: 16135794Phosphorylation of E2F-1, 2, 3a and 3b by cyclin A/CDK2 induce E2F degradation.PMID: 11980909Phosphorylation of E2F1 on Ser-375 increases its binding affinity for pRb.PMID: 16213134 Generated from Curie catalysis re86_c_s718 and reaction (re86) [Datta 2005, PMID 16135794] [Logan 2004, PMID 15133492] [He 2002, PMID 11980909] [Calzone 2008, PMID 18319725] [Johnson 1998, PMID 9556498]